Pathway: glycolysis
Organism: Desulfosudis oleivorans (strain DSM 6200 / JCM 39069 / Hxd3) (Desulfococcus oleovorans)

Class: Carbohydrate degradation

Sub-pathway: D-glyceraldehyde 3-phosphate and glycerone phosphate from D-glucose
Step 2 of 4: Glucose-6-phosphate isomerase, gene pgi (Dole_1849), UniProt A8ZSB6, EC 5.3.1.9
  alpha-D-glucose 6-phosphate = beta-D-fructose 6-phosphate [RHEA:11816]
  Location: Cytoplasm
  Function: Catalyzes the reversible isomerization of glucose-6-phosphate to fructose-6-phosphate.
  Evidence for the pathway: by sequence model

Sub-pathway: pyruvate from D-glyceraldehyde 3-phosphate
Step 2 of 5: Phosphoglycerate kinase, gene pgk (Dole_0677), UniProt A8ZUS4, EC 2.7.2.3
  (2R)-3-phosphoglycerate + ATP = (2R)-3-phospho-glyceroyl phosphate + ADP [RHEA:14801]
  Location: Cytoplasm
  Evidence for the pathway: by sequence model
Step 4 of 5: Enolase, gene eno (Dole_0339), UniProt A8ZSY5, EC 4.2.1.11
  (2R)-2-phosphoglycerate = phosphoenolpyruvate + H2O [RHEA:10164]
  Cofactors: Mg(2+)
  Location: Cytoplasm. Secreted. Cell surface
  Evidence for the pathway: by sequence model
